Curated chemical-gene interactions, Comparative Toxicogenomics Database
Organism: Canis lupus familiaris

Effects on cell and tissue processes:
- [Polychlorinated Biphenyls affects L-proline betaine biosynthetic process] which results in decreased abundance of the compound, in Brain (PMID 31195005)

Compound: stachydrine (MeSH C003342)
